Protoporphyrin-IX biosynthesis in Methanococcoides burtonii (strain DSM 6242 / NBRC 107633 / OCM 468 / ACE-M)

Class: Porphyrin-containing compound metabolism

Sub-pathway: 5-aminolevulinate from L-glutamyl-tRNA(Glu)
Step 1 of 2: Glutamyl-tRNA reductase, gene hemA (Mbur_1229), UniProt Q12WM5, EC 1.2.1.70
  (S)-4-amino-5-oxopentanoate + tRNA(Glu) + NADP(+) = L-glutamyl-tRNA(Glu) + NADPH + H(+) [RHEA:12344]
  Evidence for the pathway: by sequence model
Step 2 of 2: Glutamate-1-semialdehyde 2,1-aminomutase, gene hemL (Mbur_1227), UniProt Q12WM7, EC 5.4.3.8
  (S)-4-amino-5-oxopentanoate = 5-aminolevulinate [RHEA:14265]
  Cofactors: pyridoxal 5'-phosphate
  Location: Cytoplasm
  Evidence for the pathway: by sequence model

Sub-pathway: coproporphyrinogen-III from 5-aminolevulinate
Step 2 of 4: Probable porphobilinogen deaminase, gene hemC (Mbur_1226), UniProt Q12WM8, EC 2.5.1.61
  4 porphobilinogen + H2O = hydroxymethylbilane + 4 NH4(+) [RHEA:13185]
  Cofactors: dipyrromethane
  Function: Tetrapolymerization of the monopyrrole PBG into the hydroxymethylbilane pre-uroporphyrinogen in several discrete steps.
  Evidence for the pathway: by sequence model
